Reaction: ATP:1D-myo-inositol-1,4,5,6-tetrakisphosphate 3-phosphotransferase
KEGG reaction R05801

Equation:
ATP + 1D-myo-Inositol 1,4,5,6-tetrakisphosphate <=> ADP + 1D-myo-Inositol 1,3,4,5,6-pentakisphosphate

Compounds:
  ATP (C00002, C10H16N5O13P3)
  ADP (C00008, C10H15N5O10P2)
  1D-myo-Inositol 1,3,4,5,6-pentakisphosphate (C01284, C6H17O21P5)
  1D-myo-Inositol 1,4,5,6-tetrakisphosphate (C11555, C6H16O18P4)

Substrate-product pairs:
  ATP / ADP (RC00002)
  1D-myo-Inositol 1,3,4,5,6-pentakisphosphate / 1D-myo-Inositol 1,4,5,6-tetrakisphosphate (RC00078)

Pathways:
  Inositol phosphate metabolism (map00562)
  Metabolic pathways (map01100)

Enzymes:
  inositol-polyphosphate multikinase (EC 2.7.1.151)

Orthologs:
  inositol-polyphosphate multikinase (IPMK, IPK2, K00915): human IPMK; budding yeast ARG82; Arabidopsis IPK2a, IPK2BETA

Cross-references:
  RHEA: 11859
